Curated chemical-gene interactions, Comparative Toxicogenomics Database
Organism: organism not stated

The compound binds to protein:
- AR (PMID 25349334)

Compound: diisononyl phthalate (MeSH C012125)
